22-oxodocosanoate + NAD(+) + H2O = docosanedioate + NADH + 2 H(+)
Rhea reaction RHEA:39015

Left side:
- 22-oxodocosanoate: CHEBI:76298; formula C22H41O3, charge -1; SMILES O=CCCCCCCCCCCCCCCCCCCCCC(=O)[O-]
- NAD(+) [NAD(1−)]: CHEBI:57540; formula C21H26N7O14P2, charge -1; SMILES NC(=O)c1ccc[n+]([C@@H]2O[C@H](COP(=O)([O-])OP(=O)([O-])OC[C@H]3O[C@@H](n4cnc5c(N)ncnc54)[C@H](O)[C@@H]3O)[C@@H](O)[C@H]2O)c1
- H2O [water]: CHEBI:15377; formula H2O, charge 0; SMILES O
Right side:
- docosanedioate [docosanedioate(2−)]: CHEBI:76299; formula C22H40O4, charge -2; SMILES O=C([O-])CCCCCCCCCCCCCCCCCCCCC(=O)[O-]
- NADH [NADH(2−)]: CHEBI:57945; formula C21H27N7O14P2, charge -2; SMILES NC(=O)C1=CN([C@@H]2O[C@H](COP(=O)([O-])OP(=O)([O-])OC[C@H]3O[C@@H](n4cnc5c(N)ncnc54)[C@H](O)[C@@H]3O)[C@@H](O)[C@H]2O)C=CC1
- 2 x H(+) [hydron]: CHEBI:15378; formula H, charge 1; SMILES [H+]
Reaction SMILES (left to right): O=CCCCCCCCCCCCCCCCCCCCCC(=O)[O-].NC(=O)C1=CC=C[N+]([C@@H]2O[C@H](COP(=O)([O-])OP(=O)([O-])OC[C@H]3O[C@@H](N4C=NC5=C4N=CN=C5N)[C@H](O)[C@@H]3O)[C@@H](O)[C@H]2O)=C1.[H]O[H]>>O=C([O-])CCCCCCCCCCCCCCCCCCCCC(=O)[O-].NC(=O)C1=CN([C@@H]2O[C@H](COP(=O)([O-])OP(=O)([O-])OC[C@H]3O[C@@H](N4C=NC5=C4N=CN=C5N)[C@H](O)[C@@H]3O)[C@@H](O)[C@H]2O)C=CC1.[H+].[H+]
Status: approved, chemically balanced.
Gene Ontology function: GO:0050061 long-chain fatty aldehyde dehydrogenase (NAD+) activity
Specific form of: a long-chain fatty aldehyde + NAD(+) + H2O = a long-chain fatty acid + NADH + 2 H(+) (RHEA:10652)

Enzymes curated in Swiss-Prot (5 proteins, 5 organisms):
- Homo sapiens (Human): ALDH3A2, Aldehyde dehydrogenase family 3 member A2 (P51648; experimental; PMID:18182499)
- Macaca fascicularis (Crab-eating macaque) (Cynomolgus monkey): ALDH3A2, Aldehyde dehydrogenase family 3 member A2 (Q60HH8; by similarity)
- Mus musculus (Mouse): Aldh3a2, Aldehyde dehydrogenase family 3 member A2 (P47740; by similarity)
- Pongo abelii (Sumatran orangutan) (Pongo pygmaeus abelii): ALDH3A2, Aldehyde dehydrogenase family 3 member A2 (Q5RF60; by similarity)
- Rattus norvegicus (Rat): Aldh3a2, Aldehyde dehydrogenase family 3 member A2 (P30839; by similarity)

Literature: PMID:18182499, PMID:15716582
